Regulator: ATP8B3-CDC50A P4-ATPase complex
Type: complex
Organism: Homo sapiens
Identifier: SIGNOR-C674
Members: ATP8B3, TMEM30A

Targets:
ATP8B3-CDC50A P4-ATPase complex (complex) up-regulates Phospholipid_translocation (phenotype) (indirect). PMID 30509129